Relations of Homo sapiens RNA5SP82 in Comparative Toxicogenomics Database, through Pathway Commons
This database curates links between chemicals and genes. Its gene-to-gene pairs are inferred by rule, often only because both genes are linked to the same chemical, so the cited papers may not show a direct effect.

RNA5SP82 has its expression controlled by NAT10 [PMID 35877022].